SBML model, repository sybila/biodivine-boolean-models: Signaling in Macrophage Activation (part 2 of 4)

Publication: PMID 18433497

BACKGROUND: The complex yet flexible cellular response to pathogens is orchestrated by the interaction of multiple signalling and metabolic pathways. The molecular regulation of this response has been studied in great detail but comprehensive and unambiguous diagrams describing these events are generally unavailable. Four key signalling cascades triggered early-on in the innate immune response are the toll-like receptor, interferon, NF-kappaB and apoptotic pathways, which co-operate to defend cells against a given pathogen. However, these pathways are commonly viewed as separate entities rather than an integrated network of molecular interactions. RESULTS: Here we describe the construction of a logically represented pathway diagram which attempts to integrate these four pathways central to innate immunity using a modified version of the Edinburgh Pathway Notation. The pathway map is available in a number of electronic formats and editing is supported by yEd graph editor software. CONCLUSION: The map presents a powerful visual aid for interpreting the available pathway interaction knowledge and underscores the valuable contribution well constructed pathway diagrams make to communicating large amounts of molecular interaction data. Furthermore, we discuss issues with the limitations and scalability of pathways presented in this fashion, explore options for automated layout of large pathway networks and demonstrate how such maps can aid the interpretation of functional studies.

- IFNGR [cytosol]: symbol S_140; initial 0; levels 0-1. interferon gamma receptor 1 [Homo sapiens
- NFKB2p52_NFKB2p52nucleus [cytosol]: symbol S_141; initial 0; levels 0-1. Uniprot ID: Q00653
- FASLG_FAS [cytosol]: symbol S_142; initial 0; levels 0-1. Uniprot ID: P48023 Uniprot ID: P25445
- TNFRSF1A [cytosol]: symbol S_143; initial 0; levels 0-1. Uniprot ID: P19438
- BIRC4gene [cytosol]: symbol S_144; initial 0; levels 0-1. Uniprot ID: P98170
- BAD [cytosol]: symbol S_145; initial 0; levels 0-1. Bcl2 antagonist of cell death Uniprot ID: Q92934 Gene Name: BAD Gene ID: 572
- CFLARgene [cytosol]: symbol S_146; initial 0; levels 0-1
- IKBKB [cytosol]: symbol S_147; initial 0; levels 0-1. Uniprot ID: O14920
- TLR2_TLR6_TOLLIP_MYD88_IRAK1_IRAK4 [cytosol]: symbol S_148; initial 0; levels 0-1. Uniprot ID: O60603 Uniprot ID: Q9Y2C9 Uniprot ID: Q9H0E2 Uniprot ID: Q99836 Uniprot ID: O43187 Uniprot ID: P51617 Uniprot ID: Q9NWZ3
- TLR7_MYD88_TRAF6_IRF5 [cytosol]: symbol S_149; initial 0; levels 0-1. Uniprot ID: Q9NYK1 Uniprot ID: Q99836 Uniprot ID: Q9Y4K3
- BAG4_TNFRSF1A [cytosol]: symbol S_150; initial 0; levels 0-1. Uniprot ID: O95429 Uniprot ID: P19438
- TNFRSF1B [cytosol]: symbol S_151; initial 0; levels 0-1. Uniprot ID: P20333
- CASP6cytoplasm [cytosol]: symbol S_152; initial 0; levels 0-1. Uniprot ID: P55212
- TLR4_TICAM1_TICAM2 [cytosol]: symbol S_153; initial 0; levels 0-1. Uniprot ID: O00206 Uniprot ID: Q8IUC6 Uniprot ID: Q86XR7
- CYCSmytochondria [cytosol]: symbol S_154; initial 0; levels 0-1
- TLR5 [cytosol]: symbol S_155; initial 0; levels 0-1. Uniport ID: O60602
- TRAF2gene [cytosol]: symbol S_156; initial 0; levels 0-1. Uniport ID: Q12933
- IRF5_IRF7nucleus [cytosol]: symbol S_157; initial 0; levels 0-1. Uniprot ID: Q13568 Uniprot ID: Q92985
- IFNAR [cytosol]: symbol S_158; initial 0; levels 0-1. Uniprot ID: P17181 Uniprot ID: P48551
- TRAF5 [cytosol]: symbol S_159; initial 0; levels 0-1. Uniprot ID: O00463
- PRKRA [cytosol]: symbol S_160; initial 0; levels 0-1. Uniprot ID: O75569
- CBP [cytosol]: symbol S_161; initial 0; levels 0-1. membrane-anchored scaffold protein for Csk
- FASgene [cytosol]: symbol S_162; initial 0; levels 0-1. Uniprot ID: P25445
- CIITAgene [cytosol]: symbol S_164; initial 0; levels 0-1. Uniprot ID: P33076
- IRF3_IRF5cytoplasm [cytosol]: symbol S_165; initial 0; levels 0-1. Uniprot ID: Q14653 Uniprot ID: Q13568
- TAP1gene [cytosol]: symbol S_166; initial 0; levels 0-1. Uniprot ID: Q03518
- TP53cytoplasm [cytosol]: symbol S_167; initial 0; levels 0-1. Uniprot ID: P04637
- SOCS3 [cytosol]: symbol S_168; initial 0; levels 0-1. Suppressor of cytokine signaling 3 Uniprot ID: O14543 Gene Name: SOCS3
- FAS [cytosol]: symbol S_169; initial 0; levels 0-1. Fas (TNF receptor superfamily, member 6) Uniprot ID: P25445
- ATF2 [cytosol]: symbol S_170; initial 0; levels 0-1. Activating transcription factor 2 [Homo sapiens(human)]
- TNFSF10_TNFRSF10A_FADD [cytosol]: symbol S_171; initial 0; levels 0-1
- TLR7 [cytosol]: symbol S_172; initial 0; levels 0-1. Uniprot ID: Q9NYK1
- TLR9 [cytosol]: symbol S_173; initial 0; levels 0-1. Uniprot ID: Q9NR96
- IL15gene [cytosol]: symbol S_174; initial 0; levels 0-1. Uniprot ID: P40933
- ssRNA [cytosol]: symbol S_175; initial 0; levels 0-1
- TLR2 [cytosol]: symbol S_176; initial 0; levels 0-1. Uniport ID: O60603
- ENDOGcytoplasm [cytosol]: symbol S_177; initial 0; levels 0-1. Uniprot ID: Q14249
- BIRC2 [cytosol]: symbol S_178; initial 0; levels 0-1. Uniprot ID: Q13490
- CASP4 [cytosol]: symbol S_179; initial 0; levels 0-1. Uniprot ID: P49662
- Fragmented_DNAcytoplasm [cytosol]: symbol S_180; initial 0; levels 0-1
- IRF1_IRF1cytoplasm [cytosol]: symbol S_181; initial 0; levels 0-1. Uniprot ID: P10914
- BCL2L1_BAD [cytosol]: symbol S_182; initial 0; levels 0-1. Uniprot ID: Q07817 Uniprot ID: Q92934
- CD40 [cytosol]: symbol S_183; initial 0; levels 0-1
- RIPK1 [cytosol]: symbol S_184; initial 0; levels 0-1. Uniport ID: Q13546
- IFNB1gene [cytosol]: symbol S_185; initial 0; levels 0-1. Uniprot ID: P01574
- CASP2 [cytosol]: symbol S_186; initial 0; levels 0-1. Uniprot ID: P42575
- BID [cytosol]: symbol S_187; initial 0; levels 0-1. BH3 interacting domain death agonist [Homo sapiens (human)] UniProt Accession ID: P55957
- CXCL10gene [cytosol]: symbol S_188; initial 0; levels 0-1. Uniprot ID: P02778
- IDFFA [cytosol]: symbol S_189; initial 0; levels 0-1
- IRF3_IRF7cytoplasm [cytosol]: symbol S_190; initial 0; levels 0-1. Uniprot ID: Q14653 Uniprot ID: Q92985
- MDM2gene [cytosol]: symbol S_191; initial 0; levels 0-1. Uniprot ID: Q00987
- CREBBP [cytosol]: symbol S_192; initial 0; levels 0-1. Uniprot ID: Q92793
- STAT1_STAT2 [cytosol]: symbol S_193; initial 0; levels 0-1. Uniprot ID: P42224 Uniprot ID: P52630
- ProCASP7 [cytosol]: symbol S_194; initial 0; levels 0-1
- STAT1_STAT1nucleus_p2 [cytosol]: symbol S_195; initial 0; levels 0-1
- TLR9_MYD88_TRAF6_IRF5 [cytosol]: symbol S_197; initial 0; levels 0-1
- NFKBIA_RELAp65_NFKB1p50 [cytosol]: symbol S_198; initial 0; levels 0-1. Uniprot ID: P25963 Uniprot ID: Q04206 Uniprot ID: P19838
- NFKB1_p50 [cytosol]: symbol S_199; initial 0; levels 0-1
- RELAp65_NFBK1p50nucleus [cytosol]: symbol S_200; initial 0; levels 0-1
- CKII [cytosol]: symbol S_201; initial 0; levels 0-1. Uniprot ID: P19784
- BIRC4cytoplasm [cytosol]: symbol S_202; initial 0; levels 0-1
- IRAK2 [cytosol]: symbol S_203; initial 0; levels 0-1. Interleukin-1 receptor-associated kinase 2 [Homo sapiens (human)] Uniprot ID: O43187
- TRAF3 [cytosol]: symbol S_204; initial 0; levels 0-1. Uniprot ID: Q13114
- TNFSF10gene [cytosol]: symbol S_205; initial 0; levels 0-1. Uniprot ID: P50591
- ProCASP4 [cytosol]: symbol S_206; initial 0; levels 0-1
- DAXX [cytosol]: symbol S_207; initial 0; levels 0-1. Uniprot ID: Q9UER7
- BCL2_BAX [cytosol]: symbol S_208; initial 0; levels 0-1. Uniprot ID: P10415 Uniprot ID: Q07812
- IRF1cytoplasm [cytosol]: symbol S_209; initial 0; levels 0-1. Uniprot ID: P10914
- SPI1 [cytosol]: symbol S_210; initial 0; levels 0-1. Uniport ID: P17947
- IPARP [cytosol]: symbol S_212; initial 0; levels 0-1
- TNFRSF17 [cytosol]: symbol S_213; initial 0; levels 0-1. Uniprot ID: Q02223
- TLR3_TICAM1_TICAM2_RIPK1 [cytosol]: symbol S_214; initial 0; levels 0-1. Uniprot ID: O15455 Uniprot ID: Q8IUC6 Uniprot ID: Q86XR7 Uniprot ID: Q13546
- IL1Bgene [cytosol]: symbol S_215; initial 0; levels 0-1. Uniprot ID: P01584
- STAT1_STAT1_IRF9nucleus [cytosol]: symbol S_216; initial 0; levels 0-1
- DFFA [cytosol]: symbol S_217; initial 0; levels 0-1. Uniprot ID: O00273
- CYCScytoplasm [cytosol]: symbol S_218; initial 0; levels 0-1. Uniprot ID: P99999
- TRADD [cytosol]: symbol S_219; initial 0; levels 0-1. TNFRSF1A-associated via death domain [Homo sapiens (human)]
- ProCASP3 [cytosol]: symbol S_220; initial 0; levels 0-1
- TLR5_MYD88_IRAK1_IRAK4 [cytosol]: symbol S_221; initial 0; levels 0-1. Uniprot ID: O60602 Uniprot ID: Q99836 Uniprot ID: O43187 Uniprot ID: P51617 Uniprot ID: Q9NWZ3
- CASP8 [cytosol]: symbol S_222; initial 0; levels 0-1. Caspase 8, apoptosis-related cysteine peptidase [Homo sapiens
- FASLGgene [cytosol]: symbol S_223; initial 0; levels 0-1. Uniprot ID: P48023
- BAX [cytosol]: symbol S_224; initial 0; levels 0-1. BAX represents BAX (or BAK) activation by insertion into the outer membrane of mitochondria and oligomerization [1]. BCL2-associated X protein [
- DNA_Fragmentation [cytosol]: symbol S_225; initial 0; levels 0-1
- CD40_CD40LG [cytosol]: symbol S_226; initial 0; levels 0-1. Uniprot ID: P25942 Uniprot ID: P29965
- IRF4 [cytosol]: symbol S_227; initial 0; levels 0-1. Uniprot ID: Q15306
- MYD88 [cytosol]: symbol S_228; initial 0; levels 0-1. Myeloid differentiation primary response 88 [Homo sapiens(human)] Uniprot ID: Q99836
- FASLG_FAS_FADD_FAF1_DAXX [cytosol]: symbol S_230; initial 0; levels 0-1. Uniprot ID: P48023 Uniprot ID: P25445 Uniprot ID: Q13158 Uniprot ID: Q9UNN5 Uniprot ID: Q9UER7
- SP100gene [cytosol]: symbol S_231; initial 0; levels 0-1. Uniprot ID: P23497
- TLR3_TLR3 [cytosol]: symbol S_232; initial 0; levels 0-1. Uniprot ID: O15455
- NFKB2p100_RELBcytoplasm [cytosol]: symbol S_233; initial 0; levels 0-1. Uniprot ID: Q00653 Uniprot ID: Q01201
- PSMB9gene [cytosol]: symbol S_234; initial 0; levels 0-1. Uniprot ID: P28065
- PARP [cytosol]: symbol S_235; initial 0; levels 0-1. Uniprot ID: Q53GL7 Uniprot ID: Q2NL67 Uniprot ID: Q8N3A8 Uniprot ID: P09874 Uniprot ID: Q9UKK3
- ProCASP10 [cytosol]: symbol S_237; initial 0; levels 0-1
- TNFSF10_TNFSF10B_FADD [cytosol]: symbol S_238; initial 0; levels 0-1
- IRF5 [cytosol]: symbol S_239; initial 0; levels 0-1. Uniprot ID: Q13568
- TNFSF10_TNFRSF10A [cytosol]: symbol S_240; initial 0; levels 0-1
- IRF2gene [cytosol]: symbol S_242; initial 0; levels 0-1. Uniprot ID: P14316
- NFKB2p100_NFKB2p100cytoplasm [cytosol]: symbol S_243; initial 0; levels 0-1. Uniprot ID: Q00653
- BCL3 [cytosol]: symbol S_244; initial 0; levels 0-1. Uniprot ID: P20749
- IFR5gene [cytosol]: symbol S_245; initial 0; levels 0-1
- EP300 [cytosol]: symbol S_246; initial 0; levels 0-1. Uniprot ID: Q09472
- ILIB_IL1R1_MYD88_IRAK1_IRAK4_TRAF6 [cytosol]: symbol S_247; initial 0; levels 0-1
- TLR4 [cytosol]: symbol S_248; initial 0; levels 0-1. Uniprot ID: O00206
- HLA_Bgene [cytosol]: symbol S_249; initial 0; levels 0-1
- EIF2S1 [cytosol]: symbol S_250; initial 0; levels 0-1. Uniprot ID: P05198
- EIF2AK2_PRKRA [cytosol]: symbol S_252; initial 0; levels 0-1. Uniprot ID: P19525 Uniprot ID: Q4V8C7
- NFKB2p100_NFKB2p100_Ub [cytosol]: symbol S_253; initial 0; levels 0-1
- TNF_TNFRSF1A_FADD_TRADD [cytosol]: symbol S_254; initial 0; levels 0-1
- MAP3K7 [cytosol]: symbol S_255; initial 0; levels 0-1. Uniprot ID: Q99759 null null null
- IRF9 [cytosol]: symbol S_256; initial 0; levels 0-1. Uniport ID: Q00978
- CASP1 [cytosol]: symbol S_257; initial 0; levels 0-1. Uniprot ID: P29466
- DIABLOcytoplasm [cytosol]: symbol S_258; initial 0; levels 0-1. Uniprot ID: Q9NR28
- PDCD8mitochondria [cytosol]: symbol S_259; initial 0; levels 0-1. Uniport ID: O95831
- IRF1gene [cytosol]: symbol S_260; initial 0; levels 0-1. Uniprot ID: P10914
- IRAK1 [cytosol]: symbol S_261; initial 0; levels 0-1. Uniprot ID: P51617
- STAT1_STAT1nucleus_p1 [cytosol]: symbol S_263; initial 0; levels 0-1
- NFKB2p100 [cytosol]: symbol S_264; initial 0; levels 0-1. Uniprot ID: Q00653
- IRF5_IRF5nucleus [cytosol]: symbol S_265; initial 0; levels 0-1. Uniprot ID: Q13568
- IFNA_IFNA [cytosol]: symbol S_266; initial 0; levels 0-1
- Triacyl_Lipopeptides [cytosol]: symbol S_267; initial 0; levels 0-1
- Fragmented_DNAnucleus [cytosol]: symbol S_268; initial 0; levels 0-1
- IKBKG_CHUK_IKBKB [cytosol]: symbol S_269; initial 0; levels 0-1
- PKA [cytosol]: symbol S_270; initial 0; levels 0-1
- DIABLOmitochondria [cytosol]: symbol S_271; initial 0; levels 0-1
- IKBKE [cytosol]: symbol S_272; initial 0; levels 0-1. Uniprot ID: Q14164
- BCL2L1mitochondria [cytosol]: symbol S_273; initial 0; levels 0-1. Uniprot ID: Q07817
- TLR7_TLR7 [cytosol]: symbol S_274; initial 0; levels 0-1. Uniprot ID: Q9NYK1
- TNFSF13B_TNFRSF17_TRAF5 [cytosol]: symbol S_275; initial 0; levels 0-1. Uniprot ID: Q9Y275 Uniprot ID: Q02223 Uniprot ID: O00463
- CASP3cytoplasm [cytosol]: symbol S_276; initial 0; levels 0-1. Uniprot ID: Q95ND5
- HTRA2mitochondria [cytosol]: symbol S_277; initial 0; levels 0-1. Uniprot ID: O43464
- SOCS1 [cytosol]: symbol S_278; initial 0; levels 0-1. Suppressor of cytokine signaling 1 Uniprot ID: O15524 Gene Name: SOCS1
- TLR9_TLR9 [cytosol]: symbol S_279; initial 0; levels 0-1
- TRAF2cytoplasm [cytosol]: symbol S_280; initial 0; levels 0-1. Uniport ID: Q12933
- TLR7_MYD88_IRAK1_IRAK4 [cytosol]: symbol S_281; initial 0; levels 0-1. Uniprot ID: Q9NYK1 Uniprot ID: Q99836 Uniprot ID: P51617 Uniprot ID: Q9NWZ3